Organism: Streptococcus pneumoniae (strain CGSP14)

Sub-pathway: (S)-dihydroorotate from bicarbonate
Step 1 of 3: Carbamoyl phosphate synthase large chain, gene carB (SPCG_1239), UniProt B2IQ67, EC 6.3.4.16, 6.3.5.5
  hydrogencarbonate + L-glutamine + 2 ATP + H2O = carbamoyl phosphate + L-glutamate + 2 ADP + phosphate + 2 H(+) [RHEA:18633]
  hydrogencarbonate + NH4(+) + 2 ATP = carbamoyl phosphate + 2 ADP + phosphate + 2 H(+) [RHEA:18029]
  Cofactors: Mg(2+), Mn(2+)
  Evidence for the pathway: by sequence model
Step 2 of 3: Aspartate carbamoyltransferase catalytic subunit, gene pyrB (SPCG_1241), UniProt B2IQ69, EC 2.1.3.2
  carbamoyl phosphate + L-aspartate = N-carbamoyl-L-aspartate + phosphate + H(+) [RHEA:20013]
  Function: Catalyzes the condensation of carbamoyl phosphate and aspartate to form carbamoyl aspartate and inorganic phosphate, the committed step in the de novo pyrimidine nucleotide biosynthesis pathway.
  Evidence for the pathway: by sequence model

Sub-pathway: UMP from orotate
Step 2 of 2: Orotidine 5'-phosphate decarboxylase, gene pyrF (SPCG_0653), UniProt B2IN86, EC 4.1.1.23
  orotidine 5'-phosphate + H(+) = UMP + CO2 [RHEA:11596]
  Function: Catalyzes the decarboxylation of orotidine 5'-monophosphate (OMP) to uridine 5'-monophosphate (UMP).
  Evidence for the pathway: by sequence model

Pathway: UMP biosynthesis via de novo pathway (pyrimidine metabolism) in Streptococcus pneumoniae (strain CGSP14).
